Caption: (A) Sequences of the nonsense and antisense shRNA used for cloning by standard cloning techniques into the lentivirus plasmid pLL 3.7. (B) The shRNA-constructs under the control of the H1-promoter were cloned into the lentivirus plasmid pLL 3.7 after removing the U6-promoter located before the CMV-promoter of the eGFP gene.
Paper: Reduced Expression of the Retinoblastoma Protein Shows That the Related Signaling Pathway Is Essential for Mediating the Antineoplastic Activity of Erufosine. Maya M. Zaharieva, et al. PLoS One. 2014;9(7):e100950. PMC4079453, F1
Pathway figure: Reduced Expression of the Retinoblastoma Protein Shows That the Related Signaling Pathway Is Essential for Mediating the Antineoplastic Activity of Erufosine
